Curated chemical-gene interactions, Comparative Toxicogenomics Database
Organism: Rattus norvegicus

The compound affects the expression of mRNA:
- Ccl2, Ccn2, Col1a1, Fn1, Icam1, Serpine1 (PMID 21265825)

The compound results in decreased expression of mRNA:
- Acaca, Acly, Fas, Scd, Srebf1 (PMID 19371623)

The compound results in increased activity of protein:
- Cat, Nqo1 (PMID 31708532)

The compound affects the expression of protein:
- Acta2 (PMID 21265825)

The compound affects the localization of protein:
- Srebf1 (PMID 19371623)

The compound affects the expression of:
- Tgfb1 (PMID 21265825)

Interactions in context:
- the compound inhibits the reaction [Ethanol results in increased expression of ACACA mRNA] (PMID 19371623)
- the compound inhibits the reaction [TGFB1 protein results in increased expression of ACTA2 protein] (PMID 21265825)
- the compound inhibits the reaction [amyloid beta-protein (1-42) results in decreased activity of CAT protein] (PMID 34752757)
- SIRT3 protein affects the reaction [the compound inhibits the reaction [amyloid beta-protein (1-42) results in decreased activity of CAT protein]] (PMID 34752757)
- the compound inhibits the reaction [TGFB1 protein results in increased expression of CCN2 protein] (PMID 21265825)
- the compound inhibits the reaction [TGFB1 protein results in increased expression of COL1A1 protein] (PMID 21265825)
- the compound inhibits the reaction [amyloid beta-protein (1-42) results in decreased expression of DDIT3 protein] (PMID 34752757)
- SIRT3 protein affects the reaction [the compound inhibits the reaction [amyloid beta-protein (1-42) results in decreased expression of DDIT3 protein]] (PMID 34752757)
- the compound inhibits the reaction [amyloid beta-protein (1-42) results in decreased expression of DLG4 protein] (PMID 34752757)
- SIRT3 protein affects the reaction [the compound inhibits the reaction [amyloid beta-protein (1-42) results in decreased expression of DLG4 protein]] (PMID 34752757)
- the compound inhibits the reaction [amyloid beta-protein (1-42) results in increased expression of DNM1L protein] (PMID 34752757)
- SIRT3 protein affects the reaction [the compound inhibits the reaction [amyloid beta-protein (1-42) results in increased expression of DNM1L protein]] (PMID 34752757)
- the compound inhibits the reaction [Ethanol promotes the reaction [SREBF1 protein binds to FAS promoter]] (PMID 19371623)
- the compound inhibits the reaction [Ethanol results in increased expression of FAS mRNA] (PMID 19371623)
- the compound inhibits the reaction [TGFB1 protein results in increased expression of FN1 protein] (PMID 21265825)
- the compound inhibits the reaction [amyloid beta-protein (1-42) results in decreased expression of HSPD1 protein] (PMID 34752757)
- SIRT3 protein affects the reaction [the compound inhibits the reaction [amyloid beta-protein (1-42) results in decreased expression of HSPD1 protein]] (PMID 34752757)
- the compound inhibits the reaction [Thioacetamide results in decreased activity of IDH2 protein] (PMID 33522075)
- the compound inhibits the reaction [amyloid beta-protein (1-42) results in decreased expression of MFN1 protein] (PMID 34752757)
- SIRT3 protein affects the reaction [the compound inhibits the reaction [amyloid beta-protein (1-42) results in decreased expression of MFN1 protein]] (PMID 34752757)
- the compound inhibits the reaction [amyloid beta-protein (1-42) results in decreased expression of MFN2 protein] (PMID 34752757)
- SIRT3 protein affects the reaction [the compound inhibits the reaction [amyloid beta-protein (1-42) results in decreased expression of MFN2 protein]] (PMID 34752757)
- the compound inhibits the reaction [amyloid beta-protein (1-42) results in decreased expression of OPA1 protein] (PMID 34752757)
- SIRT3 protein affects the reaction [the compound inhibits the reaction [amyloid beta-protein (1-42) results in decreased expression of OPA1 protein]] (PMID 34752757)
- the compound inhibits the reaction [amyloid beta-protein (1-42) results in decreased expression of PINK1 protein] (PMID 34752757)
- SIRT3 protein affects the reaction [the compound inhibits the reaction [amyloid beta-protein (1-42) results in decreased expression of PINK1 protein]] (PMID 34752757)
- the compound inhibits the reaction [amyloid beta-protein (1-42) results in decreased expression of PRKN protein] (PMID 34752757)
- SIRT3 protein affects the reaction [the compound inhibits the reaction [amyloid beta-protein (1-42) results in decreased expression of PRKN protein]] (PMID 34752757)
- the compound inhibits the reaction [TGFB1 protein results in increased expression of SERPINE1 protein] (PMID 21265825)
- the compound inhibits the reaction [amyloid beta-protein (1-42) results in decreased expression of SIRT3 protein] (PMID 34752757)
- the compound inhibits the reaction [Thioacetamide results in decreased expression of and results in decreased activity of SIRT3 protein] (PMID 33522075)
- SIRT3 protein affects the reaction [the compound inhibits the reaction [amyloid beta-protein (1-42) results in decreased activity of SOD2 protein]] (PMID 34752757)
- SIRT3 protein affects the reaction [the compound inhibits the reaction [amyloid beta-protein (1-42) results in decreased expression of SYP protein]] (PMID 34752757)
- the compound inhibits the reaction [TGFB1 protein results in increased phosphorylation of SMAD2 protein] (PMID 21265825)
- the compound inhibits the reaction [TGFB1 protein results in increased phosphorylation of SMAD3 protein] (PMID 21265825)
- the compound inhibits the reaction [amyloid beta-protein (1-42) results in decreased activity of SOD2 protein] (PMID 34752757)
- the compound inhibits the reaction [Ethanol affects the localization of SREBF1 protein] (PMID 19371623)
- the compound inhibits the reaction [Ethanol results in increased expression of SREBF1 mRNA] (PMID 19371623)
- the compound inhibits the reaction [amyloid beta-protein (1-42) results in decreased expression of SYP protein] (PMID 34752757)
- the compound inhibits the reaction [Ethanol results in increased expression of TNF protein] (PMID 19371623)

Effects on cell and tissue processes:
- the compound inhibits the reaction [[Thioacetamide affects AMP metabolic process] which results in decreased abundance of Adenosine Monophosphate], in Hippocampus, Mitochondria (PMID 33522075)
- the compound inhibits the reaction [[Thioacetamide affects ATP metabolic process] which results in increased abundance of Adenosine Triphosphate], in Hippocampus, Mitochondria (PMID 33522075)
- the compound inhibits the reaction [Hydrogen Peroxide results in increased cell death], in PC12 Cells (PMID 31708532)
- the compound inhibits the reaction [Thioacetamide results in decreased cytochrome-c oxidase activity], in Hippocampus, Mitochondria (PMID 33522075)
- the compound results in increased gastric motility, in Stomach (PMID 31614129)
- the compound results in increased intestinal motility, in Intestines (PMID 31614129)
- the compound results in decreased membrane lipid catabolic process, in Heart, Mitochondria (PMID 9000881)
- the compound inhibits the reaction [amyloid beta-protein (1-42) results in increased mitochondrial depolarization], in Hippocampus, Neurons, Cells, Cultured, Mitochondria (PMID 34752757)
- SIRT3 protein affects the reaction [the compound inhibits the reaction [amyloid beta-protein (1-42) results in increased mitochondrial depolarization]], in Hippocampus, Neurons, Cells, Cultured, Mitochondria (PMID 34752757)
- the compound inhibits the reaction [Thioacetamide results in decreased mitochondrion organization], in Hippocampus, Mitochondria (PMID 33522075)
- the compound inhibits the reaction [Thioacetamide results in decreased NADH dehydrogenase (ubiquinone) activity], in Hippocampus, Mitochondria (PMID 33522075)
- the compound inhibits the reaction [[Thioacetamide affects NADH metabolic process] which results in increased abundance of NAD], in Hippocampus, Mitochondria (PMID 33522075)
- the compound inhibits the reaction [[Thioacetamide affects NAD metabolic process] which results in decreased abundance of NAD], in Hippocampus, Mitochondria (PMID 33522075)
- the compound inhibits the reaction [amyloid beta-protein (1-42) results in decreased protein lipidation], in Hippocampus, Neurons, Cells, Cultured (PMID 34752757)
- SIRT3 protein affects the reaction [the compound inhibits the reaction [amyloid beta-protein (1-42) results in decreased protein lipidation]], in Hippocampus, Neurons, Cells, Cultured (PMID 34752757)
- the compound inhibits the reaction [[amyloid beta-protein (1-42) affects reactive oxygen species metabolic process] which results in increased abundance of Reactive Oxygen Species], in Hippocampus, Neurons, Cells, Cultured (PMID 34752757)
- the compound inhibits the reaction [[Thioacetamide affects reactive oxygen species metabolic process] which results in increased abundance of Reactive Oxygen Species], in Hippocampus, Mitochondria (PMID 33522075)
- SIRT3 protein affects the reaction [the compound inhibits the reaction [[amyloid beta-protein (1-42) affects reactive oxygen species metabolic process] which results in increased abundance of Reactive Oxygen Species]], in Hippocampus, Neurons, Cells, Cultured (PMID 34752757)
- the compound inhibits the reaction [Thioacetamide affects regulation of mitochondrial membrane potential], in Hippocampus, Mitochondria (PMID 33522075)
- the compound inhibits the reaction [Thioacetamide results in decreased ubiquinol-cytochrome-c reductase activity], in Hippocampus, Mitochondria (PMID 33522075)
- the compound inhibits the reaction [[Thioacetamide affects ubiquinone biosynthetic process] which results in decreased abundance of coenzyme Q10], in Hippocampus, Mitochondria (PMID 33522075)

Compound: honokiol (MeSH C005499)
